EC 2.4.1.292: GalNAc-alpha-(1->4)-GalNAc-alpha-(1->3)-diNAcBac-PP-undecaprenol alpha-1,4-N-acetyl-D-galactosaminyltransferase

Class: Transferases (EC 2.-.-.-) > Glycosyltransferases (EC 2.4.-.-) > Hexosyltransferases (EC 2.4.1.-)
Reaction catalysed:
- N-acetyl-alpha-D-galactosaminyl-(1->4)-N-acetyl-alpha-D-galactosaminyl-(1->3)-N,N'-diacetyl-alpha-D-bacillosaminyl-tri-trans,heptacis-undecaprenyl diphosphate + 3 UDP-N-acetyl-alpha-D-galactosamine = [alpha-D-GalNAc-(1->4)]4-alpha-D-GalNAc-(1->3)-alpha-D-diNAcBac-tri-trans,hepta-cis-undecaprenyl diphosphate + 3 UDP + 3 H(+)
Rhea reactions: N-acetyl-alpha-D-galactosaminyl-(1->4)-N-acetyl-alpha-D-galactosaminyl-(1->3)-N,N'-diacetyl-alpha-D-bacillosaminyl-tri-trans,heptacis-undecaprenyl diphosphate + 3 UDP-N-acetyl-alpha-D-galactosamine = [alpha-D-GalNAc-(1->4)]4-alpha-D-GalNAc-(1->3)-alpha-D-diNAcBac-tri-trans,hepta-cis-undecaprenyl diphosphate + 3 UDP + 3 H(+) (RHEA:34519)
Comments:
- Isolated from Campylobacter jejuni.
- Part of a bacterial N-linked glycosylation pathway.
Pathways recorded on its proteins:
- Protein modification; protein glycosylation (1)

Swiss-Prot proteins (1 in 1 organisms):
- Campylobacter jejuni subsp. jejuni serotype O:2 (strain ATCC 700819 / NCTC 11168): pglH (Q0P9C5)
